Progesterone
Xenopus laevis, Comparative Toxicogenomics Database, MeSH D011374

Progesterone results in increased phosphorylation of protein:
- MAPK1 (PMID 14694440)
- PGR.S (PMID 15890333)
- RPS6KA3 (PMID 17055699)

Progesterone results in decreased activity of protein:
- PRKACA, PRKACB (PMID 15456849)

Progesterone results in decreased phosphorylation of protein:
- CDK1 (PMID 17055699)

Progesterone results in increased expression of protein:
- MOS (PMID 17055699)

Progesterone results in increased metabolism of mRNA:
- MOS (PMID 17055699)

Progesterone binds to protein:
- PGR.L (PMID 17021048)

Progesterone results in increased expression of mRNA:
- PTGS2 (PMID 18555068)

Interactions in context:
- Progesterone binds to and results in increased activity of AR protein (PMID 17021048)
- 2,4-Dichlorophenoxyacetic Acid inhibits the reaction [Progesterone results in increased metabolism of CCNB1 mRNA] (PMID 14694440)
- CYP17A1 protein results in increased hydroxylation of Progesterone (PMID 15640159)
- Cycloheximide inhibits the reaction [Progesterone results in increased phosphorylation of MAPK1 protein] (PMID 14694440)
- 2,4-Dichlorophenoxyacetic Acid inhibits the reaction [Progesterone results in increased expression of MOS protein] (PMID 14694440, 17055699)
- 2,4-Dichlorophenoxyacetic Acid inhibits the reaction [Progesterone results in increased metabolism of MOS mRNA] (PMID 17055699)
- Progesterone results in increased degradation of and results in decreased expression of PGR.L protein (PMID 15890333)
- Dactinomycin inhibits the reaction [Progesterone results in increased expression of PTGS2 mRNA] (PMID 18555068)
- [N-(2-cyclohexyloxy-4-nitrophenyl)methanesulfonamide results in decreased activity of PTGS2 protein] inhibits the reaction [Progesterone results in increased chemical synthesis of Dinoprost] (PMID 18555068)
- [N-(2-cyclohexyloxy-4-nitrophenyl)methanesulfonamide results in decreased activity of PTGS2 protein] which results in decreased susceptibility to Progesterone (PMID 18555068)

Effects on cell and tissue processes:
- 1,2-diphenoxyethane inhibits the reaction [Progesterone results in increased oocyte maturation], in Oocytes (PMID 29205417)
- 2-ethoxyethanol inhibits the reaction [Progesterone results in increased oocyte maturation], in Oocytes (PMID 29205417)
- ethylene glycol monohexyl ether inhibits the reaction [Progesterone results in increased oocyte maturation], in Oocytes (PMID 29205417)
- ethylene glycol monopropyl ether inhibits the reaction [Progesterone results in increased oocyte maturation], in Oocytes (PMID 29205417)
- methyl cellosolve inhibits the reaction [Progesterone results in increased oocyte maturation], in Oocytes (PMID 29205417)
- phenoxyethanol inhibits the reaction [Progesterone results in increased oocyte maturation], in Oocytes (PMID 29205417)
- Progesterone results in increased oocyte maturation, in Oocytes (PMID 29205417)
- propylene phenoxetol inhibits the reaction [Progesterone results in increased oocyte maturation], in Oocytes (PMID 29205417)
